Left side:
- 6alpha-hydroxytyphasterol [6α-hydroxytyphasterol]: CHEBI:188495; formula C28H50O4, charge 0; SMILES CC(C)[C@H](C)[C@@H](O)[C@H](O)[C@@H](C)[C@H]1CC[C@H]2[C@@H]3C[C@H](O)[C@H]4C[C@H](O)CC[C@]4(C)[C@H]3CC[C@]12C
- reduced [NADPH--hemoprotein reductase]: GENERIC:11964; reactive part FMNH2 (CHEBI:57618)
- O2 [dioxygen]: CHEBI:15379; formula O2, charge 0; SMILES O=O
Right side:
- teasterone: CHEBI:26863; formula C28H48O4, charge 0; SMILES CC(C)[C@H](C)[C@@H](O)[C@H](O)[C@@H](C)[C@H]1CC[C@H]2[C@@H]3CC(=O)[C@H]4C[C@@H](O)CC[C@]4(C)[C@H]3CC[C@]12C
- oxidized [NADPH--hemoprotein reductase]: GENERIC:11965; reactive part FMN (CHEBI:58210)
- H(+) [hydron]: CHEBI:15378; formula H, charge 1; SMILES [H+]
- 2 x H2O [water]: CHEBI:15377; formula H2O, charge 0; SMILES O
Reaction SMILES (left to right): [H][C@@]12C[C@H](O)[C@@]3([H])C[C@H](O)CC[C@]3(C)[C@@]1([H])CC[C@@]1(C)[C@@]2([H])CC[C@]1([H])[C@H](C)[C@@H](O)[C@H](O)[C@@H](C)C(C)C.CC1=C(C)C=C2C(=C1)NC1=C(NC(=O)NC1=O)N2C[C@H](O)[C@H](O)[C@H](O)COP(=O)([O-])[O-].O=O>>[H][C@@]12CC(=O)[C@@]3([H])C[C@@H](O)CC[C@]3(C)[C@@]1([H])CC[C@@]1(C)[C@@]2([H])CC[C@]1([H])[C@H](C)[C@@H](O)[C@H](O)[C@@H](C)C(C)C.CC1=C(C)C=C2C(=C1)/N=C1/C(=O)[N-]C(=O)N=C1N2C[C@H](O)[C@H](O)[C@H](O)COP(=O)([O-])[O-].[H]O[H].[H]O[H].[H+]
Status: approved, chemically balanced.

Enzymes curated in Swiss-Prot (4 proteins, 3 organisms):
- Arabidopsis thaliana (Mouse-ear cress): CYP85A2, Cytochrome P450 85A2 (Q940V4; physiological direction left-to-right; experimental; PMID:11402205); CYP85A1, Cytochrome P450 85A1 (Q9FMA5; physiological direction left-to-right; experimental; PMID:11402205)
- Brachypodium distachyon (Purple false brome) (Trachynia distachya): CYP85A1, Cytochrome P450 85A1 (I1GQE7; physiological direction left-to-right; experimental; PMID:32146811)
- Oryza sativa subsp. japonica (Rice): CYP85A1, Cytochrome P450 85A1 (Q8GSQ1; physiological direction left-to-right; experimental; PMID:12427982, PMID:12445121)

Literature: PMID:12529536, PMID:11402205

These participants make up RHEA:69963: 6alpha-hydroxytyphasterol + reduced [NADPH--hemoprotein reductase] + O2 = teasterone + oxidized [NADPH--hemoprotein reductase] + 2 H2O + H(+)
Cross-references: MetaCyc RXN-16172
Comment: RHEA:69963 part of RHEA:70043
